RHEA:66728: N-acetyl-L-aspartyl-L-glutamate(in) + ATP + H2O = N-acetyl-L-aspartyl-L-glutamate(out) + ADP + phosphate + H(+)

Left side:
- N-acetyl-L-aspartyl-L-glutamate [Ac-Asp-Glu(3−)] (inside): CHEBI:76931; formula C11H13N2O8, charge -3; SMILES CC(=O)N[C@@H](CC(=O)[O-])C(=O)N[C@@H](CCC(=O)[O-])C(=O)[O-]
- ATP [ATP(4−)]: CHEBI:30616; formula C10H12N5O13P3, charge -4; SMILES Nc1ncnc2c1ncn2[C@@H]1O[C@H](COP(=O)([O-])OP(=O)([O-])OP(=O)([O-])[O-])[C@@H](O)[C@H]1O
- H2O [water]: CHEBI:15377; formula H2O, charge 0; SMILES O
Right side:
- N-acetyl-L-aspartyl-L-glutamate [Ac-Asp-Glu(3−)] (outside): CHEBI:76931; formula C11H13N2O8, charge -3; SMILES CC(=O)N[C@@H](CC(=O)[O-])C(=O)N[C@@H](CCC(=O)[O-])C(=O)[O-]
- ADP [ADP(3−)]: CHEBI:456216; formula C10H12N5O10P2, charge -3; SMILES Nc1ncnc2c1ncn2[C@@H]1O[C@H](COP(=O)([O-])OP(=O)([O-])[O-])[C@@H](O)[C@H]1O
- phosphate [hydrogenphosphate]: CHEBI:43474; formula HO4P, charge -2; SMILES O=P([O-])([O-])O
- H(+) [hydron]: CHEBI:15378; formula H, charge 1; SMILES [H+]
Reaction SMILES (left to right): CC(=O)N[C@@H](CC(=O)[O-])C(=O)N[C@@H](CCC(=O)[O-])C(=O)[O-].NC1=NC=NC2=C1N=CN2[C@@H]1O[C@H](COP(=O)([O-])OP(=O)([O-])OP(=O)([O-])[O-])[C@@H](O)[C@H]1O.[H]O[H]>>CC(=O)N[C@@H](CC(=O)[O-])C(=O)N[C@@H](CCC(=O)[O-])C(=O)[O-].NC1=NC=NC2=C1N=CN2[C@@H]1O[C@H](COP(=O)([O-])OP(=O)([O-])[O-])[C@@H](O)[C@H]1O.O=P([O-])([O-])O.[H+]
Status: approved, transport across a membrane, chemically balanced.

Enzymes curated in Swiss-Prot (3 proteins, 3 organisms):
- Homo sapiens (Human): ABCC5, ATP-binding cassette sub-family C member 5 (O15440; physiological direction left-to-right; experimental; PMID:26515061)
- Mus musculus (Mouse): Abcc5, ATP-binding cassette sub-family C member 5 (Q9R1X5; physiological direction left-to-right; by similarity)
- Rattus norvegicus (Rat): Abcc5, ATP-binding cassette sub-family C member 5 (Q9QYM0; physiological direction left-to-right; by similarity)

Literature: PMID:26515061
